Possible Homo sapiens genes, matched automatically to the figure's text: SREBF2, SCAP, SREBF1, F11, PML, CXCL10, HIF1A, PPARG, NR5A2, TP53, FOXO3, FOXO1, HMGCR, HMGCS1, IGF1, SHBG, PEG10

Caption: Ingenuity Pathway Analysis of SREBF1 signaling in non-alcoholic fatty liver disease. Genes are implicated in several potential disease processes including the inflammation, metabolism, and transport. Legend illustrates relationship between genes. See Figure 2 legend for identification of shapes. Figure generated using Ingenuity Pathway Analysis.
Paper: Transcriptome changes in stages of non-alcoholic fatty liver disease. Jihad Aljabban, et al. World J Hepatol. 2022 Jul 27;14(7):1382-1397. PMC9376779, F3
Pathway figure: Transcriptome changes in stages of non-alcoholic fatty liver disease
